OptFlux repository model iAbaylyiV4: superpathway of cytosolic glycolysis (plants), pyruvate dehydrogenase and TCA cycle
Organism: Acinetobacter baylyi ADP1
1 reaction and 3 genes.
The model file names no subsystems; reactions are grouped by the subsystem or pathway that their identifiers have in BiGG, VMH, KEGG or MetaCyc, so a group may be only a fragment of its pathway.

reaction | equation | compartment | EC | gene rule | PMID
2-oxogluterate dehydrogenase | 2-oxoglutarate + nad + coenzyme a → nadh + succinyl-coa + co2 | cytosol | - | ACIAD_RS12985 and odhB and lpdA | -